MNXR156440: Exchange of 6-Trans-Leukotriene B4

Reaction: 6-trans-leukotriene B4 [side 1] = 6-trans-leukotriene B4 [side 2]
Mass and charge balanced. Transport between compartments.
Compounds:
- 6-trans-leukotriene B4 (MNXM1368517; chebi:90723), C20H31O4, charge -1, SMILES CCCCC/C=C\C[C@@H](O)/C=C/C=C/C=C/[C@@H](O)CCCC(=O)[O-]

The same reaction in each source database:
- BiGG EX_CE2445_e (Exchange of 6-Trans-Leukotriene B4): 6-trans-leukotriene B4 [model boundary] = 6-trans-leukotriene B4 [extracellular]
